Reaction: L-glutamate 5-semialdehyde (MNXM1093051) = (S)-1-pyrroline-5-carboxylate (MNXM1105060) + H(+) (MNXM1) + H2O (WATER)
Mass and charge balanced.
Compounds:
- L-glutamate 5-semialdehyde (MNXM1093051; chebi:58066), C5H9NO3, charge 0, SMILES [NH3+][C@@H](CCC=O)C(=O)[O-]
- (S)-1-pyrroline-5-carboxylate (MNXM1105060; chebi:17388), C5H6NO2, charge -1, SMILES O=C([O-])[C@@H]1CCC=N1
- H(+) (MNXM1; mnx:PROTON), H, charge 1, SMILES [H+]
- H2O (WATER; mnx:WATER), H2O, charge 0, SMILES [H]O[H]

The same reaction in each source database:
- BiGG: 1-Pyrroline-5-carboxylate + H2O H2O + H+ = L-Glutamate 5-semialdehyde
- BiGG: 1-Pyrroline-5-carboxylate + H+ + H2O H2O = L-Glutamate 5-semialdehyde
- BiGG: H2O H2O + Pyrroline-5-carboxylate = L-Glutamate 5-semialdehyde
- KEGG: L-Glutamate 5-semialdehyde <=> (S)-1-Pyrroline-5-carboxylate + H2O
- MetaCyc: H+ + H2O + (S)-1-pyrroline-5-carboxylate <=> L-glutamate 5-semialdehyde
- Rhea: L-glutamate 5-semialdehyde = (S)-1-pyrroline-5-carboxylate + H2O + H(+)
- ModelSEED: L-Glutamate5-semialdehyde = H2O + H+ + 1-Pyrroline-5-carboxylate
- VMH: L-Glutamate 5-semialdehyde => Water + h + 1-Pyrroline-5-carboxylate

Names: L glutamate 5 semialdehyde dehydratase reversible mitochondrial; L-glutamate 5-semialdehyde dehydratase (spontaneous); R03314; L-glutamate 5-semialdehyde dehydratase, reversible; L-glutamate5-semialdehydedehydratase-reversible; l-glutamate 5-semialdehyde dehydratase; L-glutamate 5-semialdehyde dehydratase, reversible, mitochondrial; G5SADrm

Source identifiers: BiGG G5SADrm, BiGG G5SADs, BiGG P5CN, KEGG R03314, MetaCyc SPONTPRO-RXN, Rhea 28234, ModelSEED rxn02374, ModelSEED rxn30382, VMH G5SADrm, VMH G5SADs
MetaNetX MNXR153703
